MRPL32
Organism: Homo sapiens
Identifier: Q9BYC8
Protein name: Large ribosomal subunit protein bL32m

Regulation collected from pathway and interaction resources:
- MYC (Myc proto-oncogene protein) activates MRPL32 [SPIKE; PMID 17093053]
- AR (Androgen receptor) regulates transcription of MRPL32 [HTRIdb; PMID 20610535]
- FOXP3 (Forkhead box protein P3) regulates transcription of MRPL32 [HTRIdb; PMID 20554955]

Intercellular roles and location: intracellular